5-alpha-Dihydroprogesterone
Rattus norvegicus, Comparative Toxicogenomics Database, MeSH D043582

5-alpha-Dihydroprogesterone results in increased expression of mRNA:
- Egr2, Sox10 (PMID 17478888)

5-alpha-Dihydroprogesterone results in increased expression of protein:
- Egr2, Sox10 (PMID 17478888)

5-alpha-Dihydroprogesterone results in decreased expression of protein:
- Gsk3b, Mapt (PMID 17443805)

5-alpha-Dihydroprogesterone results in increased phosphorylation of protein:
- Mapt (PMID 17443805)
